Kinetic measurements of one enzymatic reaction
Homo sapiens: indoleamine 2,3-dioxygenase (EC 1.13.11.52), IDO2 (Q6ZQW0). Source: Human indoleamine 2,3-dioxygenase-2 has substrate specificity and inhibition characteristics distinct from those of indoleamine 2,3-dioxygenase-1 (PMID 24875753).
  - forward direction; tissue liver; cofactor Heme; rate law Michaelis-Menten; recombinant; pH 7.5, 25 °C; Km(6-Methyltryptophan) 0.003457 ± 0.000962 M, kcat 0.108 ± 0.013 s^-1, concentration(6-Methyltryptophan) 0.0001 to 0.02 M, concentration(unknown compound) 4e-07 to 2e-06 M, kcat/Km(6-Methyltryptophan) 31 M^-1 s^-1
Xanthomonas campestris: tryptophan 2,3-dioxygenase (EC 1.13.11.11).
  - forward direction; rate law Michaelis-Menten; recombinant; pH 7.5, 25 °C; kcat/Km(6-Methyltryptophan) 4.21e+05 M^-1 s^-1, Km(6-Methyltryptophan) 0.000975 ± 4.8e-05 M, kcat 41 ± 1.2 s^-1

Reaction: O2 + 6-Methyltryptophan <-> 6-Methyl-N-formylkynurenine (SABIO-RK)